A review on cell wall synthesis inhibitors with an emphasis on glycopeptide antibiotics †The authors declare no competing interests.
A review on cell wall synthesis inhibitors with an emphasis on glycopeptide antibiotics †The authors declare no competing interests. . Paramita Sarkar, et al. Medchemcomm. 2017 Mar 1;8(3):516-533. PMC6072328, F1

. Bacterial cell wall biosynthetic pathway.

Text mining of the figure suggests these Homo sapiens genes: CAVIN4, DAP, CSHL1, TRIM54
